A human disease entry

Genes:
* RET (ret proto-oncogene)
* HRAS (HRas proto-oncogene, GTPase)
* KRAS (KRAS proto-oncogene, GTPase)

Pathways:
* MAPK signaling pathway (hsa04010)

Networks:
* MAPK signaling (nt06526)

Drugs:
* Vandetanib
* Cabozantinib s-malate
* Selpercatinib (RET mutant)
* Pralsetinib (RET mutant)

This disease is Medullary thyroid cancer.
KEGG disease H01592
Category: Cancer

Medullary thyroid carcinoma (MTC) is a malignant tumor originating from thyroid parafollicular C cells and accounts for only <5% of thyroid cancers, but it causes a disproportionate number of thyroid cancer deaths due to its more aggressive clinical behavior compared with well-differentiated papillary and follicular thyroid carcinomas. A subset of MTC cases is hereditary and due to germline mutations in the RET tyrosine kinase receptor gene. Somatic mutations in either RET or RAS are also present in most sporadic tumors. In MTC, RET mutations lead to substrate-independent dimerization of the receptor causing constitutive activation, unrestricted signaling, and ultimately, cancer.

Classification:
* Human diseases in ICD-11 classification > 02 Neoplasms > Malignant neoplasms, except primary neoplasms of lymphoid, haematopoietic, central nervous system or related tissues > Malignant neoplasms, stated or presumed to be primary, of specified sites, except of lymphoid, haematopoietic, central nervous system or related tissues > Malignant neoplasms of endocrine glands > 2D10  Malignant neoplasms of thyroid gland
* Pathway-based classification of diseases > Signal transduction > nt06526  MAPK signaling
* Tumor markers [br08442.html]

Cross-references:
* ICD-11: 2D10.4
* MeSH: C536914 C536911
* OMIM: 155240

References:
* Chernock RD and Hagemann IS. Molecular pathology of hereditary and sporadic medullary thyroid carcinomas. Am J Clin Pathol 143:768-77 (2015) PMID:25972318 [gene, drug]
* Pusztaszeri MP et al. Update on the cytologic and molecular features of medullary thyroid carcinoma. Adv Anat Pathol 21:26-35 (2014) doi:10.1097/PAP.0000000000000004
* Trimboli P et al. Medullary thyroid cancer diagnosis: an appraisal. Head Neck 36:1216-23 (2014) doi:10.1002/hed.23449
* Raue F and Frank-Raue K. Epidemiology and Clinical Presentation of Medullary Thyroid Carcinoma. Recent Results Cancer Res 204:61-90 (2015) doi:10.1007/978-3-319-22542-5_3
* Maxwell JE et al. Medical management of metastatic medullary thyroid cancer. Cancer 120:3287-301 (2014) PMID:24942936 [gene, drug]
* Pigny P et al. A novel 9-base pair duplication in RET exon 8 in familial medullary thyroid carcinoma. J Clin Endocrinol Metab 84:1700-4 (1999) doi:10.1210/jcem.84.5.5665
